TCEAL6 (Homo sapiens): relations recorded in Comparative Toxicogenomics Database

TCEAL6 is affected by 17beta-estradiol [PMID 22574217]; Resveratrol [PMID 23557933]; benzo[a]pyrene [PMID 27901495]; bisphenol A [PMID 25047013]; cadmium atom [PMID 24376830]; valproic acid [PMID 37505509].